The pathways being affected by MDD and by treatments
Intracellular inflammatory and antioxidant pathways in postmortem frontal cortex of subjects with major depression: effect of antidepressants. David Martín-Hernández, et al. J Neuroinflammation. 2018;15:251. PMC6122627, F5

Schematic representation of the pathways being affected by MDD and by treatments. Inflammatory pathway studied (a) and results obtained (b). In b, the colors show the statistically significant changes in major depressive disorder (MDD) vs. control group (red = upregulation, blue = downregulation). The arrows indicate the effects on the MDD group treated with antidepressants at time of death (AD-treated group). TLR Toll-like receptor, Hsp Heat shock protein, MyD88 myeloid differentiation primary response 88, MKK mitogen-activated protein kinase kinase, ERK extracellular signal-regulated kinase, JNK c-Jun N-terminal kinase, p38 protein 38, NF-κB nuclear factor kappa B, 5-HTR serotonin receptor, p11 S100 calcium-binding protein A10 (S100A10), DUSP2 dual-specificity phosphatase 2, Nrf2 nuclear factor (erythroid 2-derived)-like 2, Keap-1 Kelch-like ECH-associated protein 1, PI3K phosphoinositide 3-kinase, P phosphate

Automatic matches of the figure's words to Homo sapiens gene names (unchecked): MYD88, DUSP2, KEAP1
